Automatic matches of the figure's words to Homo sapiens gene names (unchecked): CD86, APC, ZAP70, MTOR

Caption: Signaling pathways of main checkpoints molecules. Designed using the ingenuity pathway analysis (IPA) software (Available online: https://www.ingenuity.com/). APC, antigen-presenting cells; TCR, T cell receptor; TIM3, T cell immunoglobulin and mucin domain-containing 3; LAG3, lymphocyte activation gene 3 protein; mTOR, major histocompatibility complex mammalian target of rapamycin.
Paper: Melanoma: oncogenic drivers and the immune system. Niki Karachaliou, et al. Ann Transl Med. 2015 Oct;3(18):265. PMC4630557, F2
Pathway figure: Signaling pathways of main checkpoints molecules
